Organism: Arabidopsis thaliana
Source: PlantGSEA

Genes (34):
- ERF9 (erf domain protein 9)
- NF-YC2 (nuclear factor Y, subunit C2)
- HSFA2 (heat shock transcription factor A2)
- ASIL2 (sequence-specific DNA binding transcription factor)
- GATA19 (GATA transcription factor 19)
- VIM3 (Zinc finger (C3HC4-type RING finger) family protein)
- GATA5 (GATA transcription factor 5)
- GRF2 (general regulatory factor 2)
- TLP6 (tubby like protein 6)
- GATA17 (GATA transcription factor 17)
- CRF3 (cytokinin response factor 3)
- IDD7 (indeterminate(ID)-domain 7)
- bHLH093 (beta HLH protein 93)
- HB-2 (homeobox protein 2)
- MYB13 (myb domain protein 13)
- CYCB1;1 (CYCLIN B1;1)
- CRF11 (Integrase-type DNA-binding superfamily protein)
- NAP57 (homologue of NAP57)
- TLP8 (tubby like protein 8)
- HSFB4 (heat shock transcription factor B4)
- NAP (NAC-like, activated by AP3/PI)
- AGL21 (AGAMOUS-like 21)
- EEL (Basic-leucine zipper (bZIP) transcription factor family protein)
- GRF4 (growth-regulating factor 4)
- NAC019 (NAC domain containing protein 19)
- NFD1 (Ribosomal protein L21)
- AT4G27380 (uncharacterized protein)
- MGP (C2H2 and C2HC zinc fingers superfamily protein)
- CRF10 (Integrase-type DNA-binding superfamily protein)
- GAI (GRAS family transcription factor family protein)
- ERF8 (ethylene response factor 8)
- ATS (Homeodomain-like superfamily protein)
- MNP (GATA type zinc finger transcription factor family protein)
- SPT (basic helix-loop-helix (bHLH) DNA-binding superfamily protein)

LED 8 (down; all tissues) in root tissue cluster (Arabidopsis) (TableS4 PubmedID:15918878)

Gene list: JURGEN_LED7_ALL-TISSUE_ROOT_DN
Different stages of vascular and interfascicular fiber differentiation can be identified along the axis of bolting stems in Arabidopsis. To gain insights into the metabolic, developmental, and regulatory events that control this pattern, we applied global transcript profiling employing an Arabidopsis full-genome longmer microarray. More than 5000 genes were differentially expressed, among which more than 3000 changed more than twofold, and were placed into eight expression clusters based on polynomial regression models. Within these, 182 upregulated transcription factors represent candiDate regulators of fiber development. A subset of these candiDates has been associated with fiber development and/or secondary wall formation and lignification in the literature, making them targets for functional studies and comparative genomic analyses with woody plants. Analysis of differentially expressed phenylpropanoid genes identified a set known to be involved in lignin biosynthesis. These were used to anchor co-expression analyses that allowed us to identify candiDate genes encoding proteins involved in monolignol transport and monolignol dehydrogenation and polymerization. Similar analyses revealed candiDate genes encoding enzymes that catalyze missing links in the shikimate pathway, namely arogenate dehydrogenase and prephenate aminotransferase
Authors: Liming Lai and Xijin Ge
Collection: Literature
